Possible Homo sapiens genes, matched automatically to the figure's text: AIMP2, EPHB2, MAPK1, MAPK3, CRK, MAPK14, GRAP2, AHSA1, POLDIP2, MAPK11, MAPK12, MAPK13, MAPK8, MAPK9, MAPK10, SMAD5, SMAD9, SMAD1, GARS1, SMAD4, SMAD6, SMAD7, SMAD2, SMAD3, NR2E3

Caption: Hypothesized model of the PDA/GO-mediated osteogenic differentiation of ESCs. When ESCs are cultured on PDA/GO-modified surfaces, integrin α5/β1 and BMPR I/II are recognized, leading to MAPK or SMAD signaling pathway activation and eventually promoting the osteogenic differentiation of ESCs.
Paper: Performance of the Polydopamine-Graphene Oxide Composite Substrate in the Osteogenic Differentiation of Mouse Embryonic Stem Cells. Na Young Shim, et al. Int J Mol Sci. 2021 Jul;22(14):7323. PMC8303500, F7
Pathway figure: Performance of the Polydopamine-Graphene Oxide Composite Substrate in the Osteogenic Differentiation of Mouse Embryonic Stem Cells
